Cyp2j5, cytochrome P450, family 2, subfamily j, polypeptide 5 (Mus musculus)

Lipid-related gene in the LIPID MAPS Proteome Database (LMP000164). Gene ID 13109. UniProt O54749.

Synonyms: -
Alternate names: cytochrome P450 2J5; CYPIIJ5; cytochrome P450, 2j5; arachidonic acid epoxygenase
Map Location: 4 C5 4 44.71 cM
EC Number: 1.14.14.1
Catalytic Activity: RH + reduced flavoprotein + O(2) = ROH + oxidized flavoprotein + H(2)O.
Cofactor: Name=heme; Xref=ChEBI:CHEBI:30413; Evidence={ECO:0000250};
Similarity: Belongs to the cytochrome P450 family. {ECO:0000305}.
Subcellular Location: Endoplasmic reticulum membrane; Peripheral membrane protein. Microsome membrane; Peripheral membrane protein.
KEGG pathways: Inflammatory mediator regulation of TRP channels; Linoleic acid metabolism; Ovarian steroidogenesis; Serotonergic synapse
GO function: heme binding (IEA); iron ion binding (IEA)
GO process: angiotensin mediated vasoconstriction involved in regulation of systemic arterial blood pressure (IMP); positive regulation of estrogen secretion (IMP); regulation of systemic arterial blood pressure by hormone (IMP); renal tubular secretion (IMP)
GO component: endoplasmic reticulum (IEA); membrane (IEA); Faromatase activity (IEA)
Domains: Cytochrome P450; Cytochrome P450, conserved site; Cytochrome P450, E-class, group I; Cytochrome P450, E-class, group I, CYP2J-like